EC 2.3.1.48: histone acetyltransferase (BRENDA) (part 14 of 26)

KM:
- Gcn5 protein mutants; Saccharomyces cerevisiae [Langer 2001]
- kinetics and catalytic mechanism of the bi-substrate enzyme KAT8, non-linear Michaelis-Menten regression, overview; Homo sapiens [Wapenaar 2015]
- kinetics, site-specific kinetic analysis of loop autoacetylation, PCAF-mediated autoacetylation, overview; Homo sapiens [Karanam 2006]
- steady-state kinetic analyses, kinetic mechanism; Saccharomyces cerevisiae [Berndsen 2007]
- 0.0000053 mM for histone H4 (in the absence of heparin); Homo sapiens [Buczek-Thomas 2008]
- 0.0002 mM for acetyl-CoA (enzyme form B); Bos taurus [Bohm 1980]
- 0.00023 mM for acetyl-CoA (enzyme form DB); Bos taurus [Bohm 1980]
- 0.000259 mM for histone H4 (in the presence of heparin); Homo sapiens [Buczek-Thomas 2008]
- 0.00027 mM for acetyl-CoA (pH 7.5, 25°C, mutants D639E and L503P/D601G/Y612C, with substrate histone H3); Homo sapiens [Leemhuis 2008]
- 0.00028 mM for acetyl-CoA (pH 7.5, 25°C, wild-type P/CAF enzymem, with substrate histone H3); Homo sapiens [Leemhuis 2008]
- 0.00029 mM for acetyl-CoA (pH 7.5, 25°C, mutant Y612C/P655R, with substrate histone H3); Homo sapiens [Leemhuis 2008]
- 0.0003 mM for acetyl-CoA (wild-type, pH 7.5, 25°C); Saccharomyces cerevisiae [Albaugh 2010]
- 0.00033 mM for acetyl-CoA (pH 7.5, 25°C, mutant L503P, with substrate histone H3); Homo sapiens [Leemhuis 2008]
- 0.00034 mM for acetyl-CoA (pH 7.5, 25°C, mutants D601G and V582A/D639E, with substrate histone H3); Homo sapiens [Leemhuis 2008]
- 0.00036 mM for acetyl-CoA (pH 7.5, 25°C, mutant V582A, with substrate histone H3); Homo sapiens [Leemhuis 2008]
- 0.00041 mM for acetyl-CoA (pH 7.5, 25°C, mutant Y612C, with substrate histone H3); Homo sapiens [Leemhuis 2008]
- 0.00049 mM for acetyl-CoA (mutant D288N, pH 7.5, 25°C); Saccharomyces cerevisiae [Albaugh 2010]
- 0.00054 mM for acetyl-CoA (at pH 8.0 and 30°C); Homo sapiens [Ngo 2019]
- 0.00058 mM for acetyl-CoA (Gcn5); Tetrahymena thermophila [Langer 2002]
- 0.00062 mM for acetyl-CoA (Gcn5); Homo sapiens [Langer 2002]
- 0.0007 mM for acetyl-CoA (Gcn5 mutant A190T); Saccharomyces cerevisiae [Langer 2002]
- 0.0007 mM for acetyl-CoA (mutant D287N, pH 7.5, 25°C); Saccharomyces cerevisiae [Albaugh 2010]
- 0.0009 mM for acetyl-CoA; Saccharomyces cerevisiae [Travis 1984]
- 0.00098 mM for acetyl-CoA (PCAF protein); Homo sapiens [Langer 2002]
- 0.0011 mM for acetyl-CoA (at 0.015 mM histone H4 peptide, pH and temperature not specified in the publication); Homo sapiens [Wapenaar 2015]
- 0.0012 mM for acetyl-CoA (at 0.030 mM histone H4 peptide, pH and temperature not specified in the publication); Homo sapiens [Wapenaar 2015]
- 0.0012 mM for acetyl-CoA (pH 7.5, 25°C, mutant E338Q); Saccharomyces cerevisiae [Berndsen 2007]
- 0.0015 mM for acetyl-CoA (pH 7.5, 25°C, mutant C304A); Saccharomyces cerevisiae [Berndsen 2007]
- 0.0016 mM for acetyl-CoA (recombinant PCAF catalytic domain mutant Y638A); Homo sapiens [Poux 2002]
- 0.0016 mM for acetyl-CoA (recombinant wild-type PCAF catalytic domain); Homo sapiens [Poux 2002]
- 0.002 mM for acetyl-CoA (pH 7.5, 25°C, mutant C304S); Saccharomyces cerevisiae [Berndsen 2007]
- 0.0021 mM for acetyl-CoA (Gcn5 mutant A190S); Saccharomyces cerevisiae [Langer 2002]
- 0.0021 mM for acetyl-CoA (at 0.060 mM histone H4 peptide, pH and temperature not specified in the publication); Homo sapiens [Wapenaar 2015]
- 0.0023 mM for acetyl-CoA (wild-type, presence of 0.4 equivalents of chaperone Vps75, pH 7.5, 25°C); Saccharomyces cerevisiae [Kolonko 2010]
- 0.0025 mM for acetyl-CoA (Gcn5 protein); Saccharomyces cerevisiae [Tanner 2000b, Langer 2002]
- 0.0025 mM for acetyl-CoA (pH 7.5, 25°C, wild-type enzyme); Saccharomyces cerevisiae [Berndsen 2007]
- 0.0028 mM for acetyl-CoA (at 0.090 mM histone H4 peptide, pH and temperature not specified in the publication); Homo sapiens [Wapenaar 2015]
- 0.0033 mM for acetyl-CoA (autoacetylation); Homo sapiens [Karanam 2006]
- 0.0039 mM for acetyl-CoA (wild-type, presence of 0.2 equivalents of chaperone Vps75, pH 7.5, 25°C); Saccharomyces cerevisiae [Kolonko 2010]
- 0.0063 mM for acetyl-CoA (wild-type, presence of 1 equivalent of chaperone Vps75, pH 7.5, 25°C); Saccharomyces cerevisiae [Kolonko 2010]
- 0.0065 mM for acetyl-CoA (wild-type, presence of 2 equivalents of chaperone Vps75, pH 7.5, 25°C); Saccharomyces cerevisiae [Kolonko 2010]
- 0.0065 mM for acetyl-CoA (wild-type, presence of 8 equivalents of chaperone Vps75, pH 7.5, 25°C); Saccharomyces cerevisiae [Kolonko 2010]
- 0.0067 mM for acetyl-CoA (wild-type, pH not specified in the publication, temperature not specified in the publication); Homo sapiens [Wu 2012]
- 0.007 mM for histone H3 (wild-type, pH 7.5, 25°C); Saccharomyces cerevisiae [Albaugh 2010]
- 0.0081 mM for SGRGKGGKGLGKGGAKRHRK (at pH 8.0 and 30°C); Homo sapiens [Ngo 2019]
- 0.009 mM for acetyl-CoA; Bos taurus [Libby 1978]
- 0.01 mM for acetyl-CoA (+ spermidine, enzyme form B); Rattus norvegicus [Libby 1980]
- 0.015 mM for acetyl-CoA (+ spermidine, enzyme form A); Rattus norvegicus [Libby 1980]
- 0.0208 mM for histone H4 peptide (wild-type, pH not specified in the publication, temperature not specified in the publication); Homo sapiens [Wu 2012]
- 0.039 mM for histone H3 (pH 7.5, 25°C, mutant D639E); Homo sapiens [Leemhuis 2008]
- 0.044 mM for histone H3 tail peptide (mutant D287A/D288A, pH 7.5, 25°C); Saccharomyces cerevisiae [Albaugh 2010]
- 0.046 mM for acetyl-CoA (PCAF catalytic domain); Homo sapiens [Lau 2000]
- 0.05 mM for histone H3-peptide (PCAF catalytic domain); Homo sapiens [Lau 2000]
- 0.053 mM for histone H3 (pH 7.5, 25°C, wild-type P/CAF enzyme); Homo sapiens [Leemhuis 2008]
- 0.054 mM for histone H3 (pH 7.5, 25°C, mutant L503P); Homo sapiens [Leemhuis 2008]
- 0.055 mM for histone H3 (pH 7.5, 25°C, mutant D601G); Homo sapiens [Leemhuis 2008]
- 0.055 mM for histone H3 tail peptide (mutant D288N, pH 7.5, 25°C); Saccharomyces cerevisiae [Albaugh 2010]
- 0.0595 mM for histone H4 peptide (mutant W199A, pH not specified in the publication, temperature not specified in the publication); Homo sapiens [Wu 2012]
- 0.062 mM for histone H3 (pH 7.5, 25°C, mutant Y612C/P655R); Homo sapiens [Leemhuis 2008]
- 0.062 mM for histone H3 tail peptide (mutant D287N, pH 7.5, 25°C); Saccharomyces cerevisiae [Albaugh 2010]
- 0.064 mM for histone H3 (pH 7.5, 25°C, mutant L503P/D601G/Y612C); Homo sapiens [Leemhuis 2008]
- 0.086 mM for histone H4 peptide (mutant D62A, pH not specified in the publication, temperature not specified in the publication); Homo sapiens [Wu 2012]
- 0.099 mM for histone H4 peptide (mutant D277N, pH not specified in the publication, temperature not specified in the publication); Homo sapiens [Wu 2012]
- 0.1 mM for histone H4 peptide (mutant E276Q, pH not specified in the publication, temperature not specified in the publication); Homo sapiens [Wu 2012]
- 0.11 mM for histone H4 (pH 7.5, 25°C, mutant L503P/D601G/Y612C); Homo sapiens [Leemhuis 2008]
- 0.112 mM for histone H3 tail peptide (wild-type, pH 7.5, 25°C); Saccharomyces cerevisiae [Albaugh 2010]
- 0.12 mM for histone H4 (pH 7.5, 25°C, mutant Y612C); Homo sapiens [Leemhuis 2008]
- 0.1267 mM for histone H4 peptide (mutant E64A, pH not specified in the publication, temperature not specified in the publication); Homo sapiens [Wu 2012]
- 0.135 mM for piccoloNuA4 peptide (pH 7.5, 25°C, mutant E338Q); Saccharomyces cerevisiae [Berndsen 2007]
- 0.14 mM for histone H4 (pH 7.5, 25°C, mutant Y612C/P655R); Homo sapiens [Leemhuis 2008]
- 0.15 mM for histone H4 (pH 7.5, 25°C, mutant D639E); Homo sapiens [Leemhuis 2008]
- 0.165 mM for histone H3 (pH 7.5, 25°C, mutant Y612C); Homo sapiens [Leemhuis 2008]
- 0.18 mM for spermidine (enzyme form B); Rattus norvegicus [Libby 1980]
- 0.182 mM for piccoloNuA4 peptide (pH 7.5, 25°C, mutant C304S); Saccharomyces cerevisiae [Berndsen 2007]
- 0.19 mM for histone H4 (pH 7.5, 25°C, wild-type P/CAF enzyme); Homo sapiens [Leemhuis 2008]
- 0.197 mM for histone H4 peptide (mutant E187Q, pH not specified in the publication, temperature not specified in the publication); Homo sapiens [Wu 2012]
- 0.2 mM for spermidine; Bos taurus [Libby 1978]
- 0.21 mM for histone H4 (pH 7.5, 25°C, mutant L503P); Homo sapiens [Leemhuis 2008]
- 0.216 mM for piccoloNuA4 peptide (pH 7.5, 25°C, wild-type enzyme); Saccharomyces cerevisiae [Berndsen 2007]
- 0.24 mM for histone H3 (wild-type, pH 8.0, temperature not specified in the publication); Homo sapiens [Mehta 2011]
- 0.25 mM for histone H4 (pH 7.5, 25°C, mutant D601G); Homo sapiens [Leemhuis 2008]
- 0.27 mM for spermidine (enzyme form A); Rattus norvegicus [Libby 1980]
- 0.273 mM for histone H3 (Gcn5 mutant A190S); Saccharomyces cerevisiae [Langer 2002]
- 0.31 mM for histone H4 (pH 7.5, 25°C, mutant V582A/D639E); Homo sapiens [Leemhuis 2008]
- 0.352 mM for histone H3 (Gcn5 mutant A190T); Saccharomyces cerevisiae [Langer 2002]
- 0.357 mM for histone H3 (Gcn5); Tetrahymena thermophila [Langer 2002]
- 0.372 mM for piccoloNuA4 peptide (pH 7.5, 25°C, mutant C304A); Saccharomyces cerevisiae [Berndsen 2007]
- 0.43 mM for histone H3 (mutant having m-fluorophenylalanine incorporated, pH 8.0, temperature not specified in the publication); Homo sapiens [Mehta 2011]
- 0.46 mM for histone H3 (pH 7.5, 25°C, mutant V582A/D639E); Homo sapiens [Leemhuis 2008]
- 0.471 mM for histone H3 (Gcn5); Homo sapiens [Langer 2002]
- 0.49 mM for histone H3 (Gcn5); Saccharomyces cerevisiae [Langer 2002]
- 0.49 mM for histone H3-peptide (Gcn5 protein); Saccharomyces cerevisiae [Tanner 2000b, Langer 2001]
- 0.5 mM for histone H4 (pH 7.5, 25°C, mutant V582A); Homo sapiens [Leemhuis 2008]
- 0.532 mM for histone H3 (PCAF); Homo sapiens [Langer 2002]
- 0.56 mM for histone H3 (pH 7.5, 25°C, mutant V582A); Homo sapiens [Leemhuis 2008]
- 0.69 mM for histone H3 (recombinant p-fluorophenylalanine-substituted tGCN5); Tetrahymena thermophila [Voloshchuk 2009]
- 0.7 mM for histone H3 (mutant having p-fluorophenylalanine incorporated, pH 8.0, temperature not specified in the publication); Homo sapiens [Mehta 2011]
- 0.75 mM for histone H3-peptide p27 (PCAF catalytic domain); Homo sapiens [Trievel 2000]
- 0.8 mM for histone H3 (recombinant o-fluorophenylalanine-substituted wild-type tGCN5); Tetrahymena thermophila [Voloshchuk 2009]
- 1.05 mM for histone H3 (recombinant wild-type tGCN5); Tetrahymena thermophila [Voloshchuk 2009]
- 1.12 mM for histone H3-peptide p19 (PCAF catalytic domain); Homo sapiens [Trievel 2000]
- 1.28 mM for protein p53 (mutant having p-fluorophenylalanine incorporated, pH 8.0, temperature not specified in the publication); Homo sapiens [Mehta 2011]
- 2.09 mM for histone H3 (recombinant m-fluorophenylalanine-substituted wild-type tGCN5); Tetrahymena thermophila [Voloshchuk 2009]
- 4.63 mM for protein p53 (wild-type, pH 8.0, temperature not specified in the publication); Homo sapiens [Mehta 2011]

kcat:
- Gcn5 protein mutants; Saccharomyces cerevisiae [Langer 2001]
- 0.0011 s-1 for acetyl-CoA (mutant E374A/E378A/D301K, pH 7.5, 25°C); Saccharomyces cerevisiae [Kolonko 2010]
- 0.0011 s-1 for histone H3 tail peptide (mutant D287A/D288A, pH 7.5, 25°C); Saccharomyces cerevisiae [Albaugh 2010]
- 0.0018 s-1 for histone H4 (pH 7.5, 25°C, mutant Y612C); Homo sapiens [Leemhuis 2008]
- 0.0021 s-1 for acetyl-CoA (mutant E374K/E378K, pH 7.5, 25°C); Saccharomyces cerevisiae [Kolonko 2010]
- 0.0021 s-1 for histone H3 tail peptide (mutant D288N, pH 7.5, 25°C); Saccharomyces cerevisiae [Albaugh 2010]
- 0.0023 s-1 for acetyl-CoA (wild-type, pH 7.5, 25°C); Saccharomyces cerevisiae [Kolonko 2010]
- 0.0024 s-1 for acetyl-CoA (mutant E374A/E378A, pH 7.5, 25°C); Saccharomyces cerevisiae [Kolonko 2010]
- 0.0028 s-1 for acetyl-CoA (mutant D288N, pH 7.5, 25°C); Saccharomyces cerevisiae [Albaugh 2010]
- 0.003 s-1 for histone H4 (pH 7.5, 25°C, mutant L503P/D601G/Y612C); Homo sapiens [Leemhuis 2008]
- 0.00317 s-1 for histone H3-peptide p20 (PCAF catalytic domain, recombinant mutant Y638A); Homo sapiens [Poux 2002]
- 0.0033 s-1 for acetyl-CoA (at 0.015 mM histone H4 peptide, pH and temperature not specified in the publication); Homo sapiens [Wapenaar 2015]
- 0.0035 s-1 for histone H4 (pH 7.5, 25°C, mutant Y612C/P655R); Homo sapiens [Leemhuis 2008]
- 0.0048 s-1 for histone H4 (pH 7.5, 25°C, wild-type P/CAF enzyme and mutant V582A); Homo sapiens [Leemhuis 2008]
- 0.005 s-1 for acetyl-CoA (at 0.030 mM histone H4 peptide, pH and temperature not specified in the publication); Homo sapiens [Wapenaar 2015]
- 0.0053 s-1 for histone H4 (pH 7.5, 25°C, mutant L503P); Homo sapiens [Leemhuis 2008]
- 0.0055 s-1 for histone H4 (pH 7.5, 25°C, mutant D601G); Homo sapiens [Leemhuis 2008]
- 0.0058 s-1 for histone H4 (pH 7.5, 25°C, mutant D639E); Homo sapiens [Leemhuis 2008]
- 0.0062 s-1 for histone H4 (pH 7.5, 25°C, mutant V582A/D639E); Homo sapiens [Leemhuis 2008]
- 0.0087 s-1 for histone H3 tail peptide (mutant D287N, pH 7.5, 25°C); Saccharomyces cerevisiae [Albaugh 2010]
- 0.0091 s-1 for acetyl-CoA (pH 7.5, 25°C, mutant E338Q); Saccharomyces cerevisiae [Berndsen 2007]
- 0.0117 s-1 for acetyl-CoA (PCAF protein); Homo sapiens [Lau 2000]
- 0.0117 s-1 for histone H3-peptide (PCAF protein); Homo sapiens [Lau 2000]
- 0.012 s-1 for acetyl-CoA (at 0.060 mM histone H4 peptide, pH and temperature not specified in the publication); Homo sapiens [Wapenaar 2015]
- 0.012 s-1 for acetyl-CoA (mutant D287N, pH 7.5, 25°C); Saccharomyces cerevisiae [Albaugh 2010]
- 0.018 s-1 for acetyl-CoA (at 0.090 mM histone H4 peptide, pH and temperature not specified in the publication); Homo sapiens [Wapenaar 2015]
- 0.0267 s-1 for acetyl-CoA (Gcn5); Tetrahymena thermophila [Langer 2002]
- 0.0267 s-1 for acetyl-CoA (mutant A190S and A190T of Gcn5); Saccharomyces cerevisiae [Langer 2002]
- 0.0267 s-1 for histone H3 (Gcn5); Tetrahymena thermophila [Langer 2002]
- 0.0267 s-1 for histone H3 (mutant A190S and A190T of Gcn5); Saccharomyces cerevisiae [Langer 2002]
- 0.0283 s-1 for acetyl-CoA (Gcn5 protein); Saccharomyces cerevisiae, Homo sapiens [Tanner 2000b, Langer 2001, Langer 2002]
- 0.0283 s-1 for histone H3-peptide (Gcn5 protein); Saccharomyces cerevisiae, Homo sapiens [Tanner 2000b, Langer 2001, Langer 2002]
- 0.031 s-1 for acetyl-CoA (mutant E374A/E378A/D301K, presence of chaperone Vps75, pH 7.5, 25°C); Saccharomyces cerevisiae [Kolonko 2010]
- 0.035 s-1 for acetyl-CoA (mutant E374K/E378K, presence of chaperone Vps75, pH 7.5, 25°C); Saccharomyces cerevisiae [Kolonko 2010]
- 0.0383 s-1 for acetyl-CoA (PCAF); Homo sapiens [Langer 2002]
- 0.0383 s-1 for acetyl-CoA (PCAF catalytic domain); Homo sapiens [Tanner 2000a]
- 0.0383 s-1 for histone H3-peptide (PCAF); Homo sapiens [Langer 2002]
- 0.0383 s-1 for histone H3-peptide (PCAF catalytic domain); Homo sapiens [Tanner 2000a]
- 0.0467 s-1 for acetyl-CoA (PCAF catalytic domain); Homo sapiens [Lau 2000]
- 0.0467 s-1 for histone H3-peptide (PCAF catalytic domain); Homo sapiens [Lau 2000]
- 0.0583 s-1 for histone H3-peptide p20 (PCAF catalytic domain, recombinant wild-type); Homo sapiens [Poux 2002]
- 0.0667 s-1 for histone H3-peptide (PCAF catalytic domain); Homo sapiens [Lau 2000]
- 0.07 s-1 for acetyl-CoA (wild-type, wild-type, presence of 0.2 equivalents of chaperone Vps75, pH 7.5, 25°C); Saccharomyces cerevisiae [Kolonko 2010]
- 0.08 s-1 for acetyl-CoA (wild-type, presence of 0.4 equivalents of chaperone Vps75, pH 7.5, 25°C); Saccharomyces cerevisiae [Kolonko 2010]
- 0.11 s-1 for acetyl-CoA (wild-type, pH 7.5, 25°C); Saccharomyces cerevisiae [Albaugh 2010]
- 0.11 s-1 for histone H3 tail peptide (wild-type, pH 7.5, 25°C); Saccharomyces cerevisiae [Albaugh 2010]
- 0.131 s-1 for histone H3-peptide p19 (PCAF catalytic domain); Homo sapiens [Trievel 2000]
- 0.14 s-1 for acetyl-CoA (pH 7.5, 25°C, mutant C304S); Saccharomyces cerevisiae [Berndsen 2007]
- 0.15 s-1 for histone H4 peptide (mutant E276Q, pH not specified in the publication, temperature not specified in the publication); Homo sapiens [Wu 2012]
- 0.16 s-1 for acetyl-CoA (mutant E374A/E378A, presence of chaperone Vps75, pH 7.5, 25°C); Saccharomyces cerevisiae [Kolonko 2010]
- 0.17 s-1 for histone H3-peptide p27 (PCAF catalytic domain); Homo sapiens [Trievel 2000]
- 0.18 s-1 for histone H3 (pH 7.5, 25°C, mutants V582A and Y612C); Homo sapiens [Leemhuis 2008]
- 0.2 s-1 for histone H3 (pH 7.5, 25°C, wild-type P/CAF enzyme, and mutants L503P, D601G, D639E, Y612C/P655R, and L503P/D601G/Y612C); Homo sapiens [Leemhuis 2008]
- 0.22 s-1 for histone H3 (pH 7.5, 25°C, mutant V582A/D639E); Homo sapiens [Leemhuis 2008]
- 0.28 s-1 for acetyl-CoA (wild-type, presence of 1 equivalent of chaperone Vps75, pH 7.5, 25°C); Saccharomyces cerevisiae [Kolonko 2010]
- 0.28 s-1 for histone H4 peptide (mutant E187Q, pH not specified in the publication, temperature not specified in the publication); Homo sapiens [Wu 2012]
- 0.41 s-1 for histone H4 peptide (mutant W199A, pH not specified in the publication, temperature not specified in the publication); Homo sapiens [Wu 2012]
- 0.48 s-1 for acetyl-CoA (wild-type, presence of 2 equivalents of chaperone Vps75, pH 7.5, 25°C); Saccharomyces cerevisiae [Kolonko 2010]
- 0.5 s-1 for histone H4 peptide (mutant E64A, pH not specified in the publication, temperature not specified in the publication); Homo sapiens [Wu 2012]
- 0.53 s-1 for histone H4 peptide (mutant D277N, pH not specified in the publication, temperature not specified in the publication); Homo sapiens [Wu 2012]
- 0.62 s-1 for acetyl-CoA (wild-type, presence of 8 equivalents of chaperone Vps75, pH 7.5, 25°C); Saccharomyces cerevisiae [Kolonko 2010]
- 0.62 s-1 for histone H3 (wild-type, pH 7.5, 25°C); Saccharomyces cerevisiae [Albaugh 2010]
- 0.76 s-1 for acetyl-CoA (pH 7.5, 25°C, mutant C304A); Saccharomyces cerevisiae [Berndsen 2007]
- 1.6 s-1 for acetyl-CoA (pH 7.5, 25°C, wild-type enzyme); Saccharomyces cerevisiae [Berndsen 2007]
- 1.99 s-1 for histone H4 peptide (mutant D62A, pH not specified in the publication, temperature not specified in the publication); Homo sapiens [Wu 2012]
- 4.14 s-1 for acetyl-CoA (wild-type, pH not specified in the publication, temperature not specified in the publication); Homo sapiens [Wu 2012]
- 4.28 s-1 for histone H4 peptide (wild-type, pH not specified in the publication, temperature not specified in the publication); Homo sapiens [Wu 2012]

kcat/KM:
- 0.025 mM-1 s-1 for acetyl-CoA (mutant D287A/D288A, pH 7.5, 25°C); Saccharomyces cerevisiae [Albaugh 2010]
- 0.025 mM-1 s-1 for histone H3 tail peptide (mutant D287A/D288A, pH 7.5, 25°C); Saccharomyces cerevisiae [Albaugh 2010]
- 0.036 mM-1 s-1 for protein p53 (wild-type, pH 8.0, temperature not specified in the publication); Homo sapiens [Mehta 2011]
- 0.038 mM-1 s-1 for histone H3 tail peptide (mutant D288N, pH 7.5, 25°C); Saccharomyces cerevisiae [Albaugh 2010]
- 0.053 mM-1 s-1 for histone H3 (recombinant o-fluorophenylalanine-substituted tGCN5); Tetrahymena thermophila [Voloshchuk 2009]
- 0.068 mM-1 s-1 for protein p53 (mutant having p-fluorophenylalanine incorporated, pH 8.0, temperature not specified in the publication); Homo sapiens [Mehta 2011]
- 0.14 mM-1 s-1 for histone H3 (recombinant p-fluorophenylalanine-substituted tGCN5); Tetrahymena thermophila [Voloshchuk 2009]
- 0.14 mM-1 s-1 for histone H3 tail peptide (mutant D287N, pH 7.5, 25°C); Saccharomyces cerevisiae [Albaugh 2010]
- 0.25 mM-1 s-1 for histone H3 (recombinant m-fluorophenylalanine-substituted tGCN5); Tetrahymena thermophila [Voloshchuk 2009]
- 0.6 mM-1 s-1 for acetyl-CoA (mutant D288N, pH 7.5, 25°C); Saccharomyces cerevisiae [Albaugh 2010]
- 0.87 mM-1 s-1 for histone H3 (recombinant wild-type tGCN5); Tetrahymena thermophila [Voloshchuk 2009]
- 0.98 mM-1 s-1 for histone H3 tail peptide (wild-type, pH 7.5, 25°C); Saccharomyces cerevisiae [Albaugh 2010]
- 1.41 mM-1 s-1 for histone H4 peptide (mutant E187Q, pH not specified in the publication, temperature not specified in the publication); Homo sapiens [Wu 2012]
- 1.5 mM-1 s-1 for histone H4 peptide (mutant E276Q, pH not specified in the publication, temperature not specified in the publication); Homo sapiens [Wu 2012]
- 17 mM-1 s-1 for acetyl-CoA (mutant D287N, pH 7.5, 25°C); Saccharomyces cerevisiae [Albaugh 2010]
- 18 mM-1 s-1 for acetyl-CoA (wild-type, presence of 0.2 equivalents of chaperone Vps75, pH 7.5, 25°C); Saccharomyces cerevisiae [Kolonko 2010]
- 2.73 mM-1 s-1 for histone H3 (mutant having p-fluorophenylalanine incorporated, pH 8.0, temperature not specified in the publication); Homo sapiens [Mehta 2011]
- 205 mM-1 s-1 for histone H4 peptide (wild-type, pH not specified in the publication, temperature not specified in the publication); Homo sapiens [Wu 2012]
- 23.9 mM-1 s-1 for histone H4 peptide (mutant D62A, pH not specified in the publication, temperature not specified in the publication); Homo sapiens [Wu 2012]
- 3.95 mM-1 s-1 for histone H4 peptide (mutant E64A, pH not specified in the publication, temperature not specified in the publication); Homo sapiens [Wu 2012]
- 35 mM-1 s-1 for acetyl-CoA (wild-type, presence of 0.4 equivalents of chaperone Vps75, pH 7.5, 25°C); Saccharomyces cerevisiae [Kolonko 2010]
- 390 mM-1 s-1 for acetyl-CoA (wild-type, pH 7.5, 25°C); Saccharomyces cerevisiae [Albaugh 2010]
- 4.88 mM-1 s-1 for histone H4 peptide (mutant W199A, pH not specified in the publication, temperature not specified in the publication); Homo sapiens [Wu 2012]
- 44 mM-1 s-1 for acetyl-CoA (wild-type, presence of 1 equivalent of chaperone Vps75, pH 7.5, 25°C); Saccharomyces cerevisiae [Kolonko 2010]
- 5.36 mM-1 s-1 for histone H4 peptide (mutant D277N, pH not specified in the publication, temperature not specified in the publication); Homo sapiens [Wu 2012]
- 619 mM-1 s-1 for acetyl-CoA (wild-type, pH not specified in the publication, temperature not specified in the publication); Homo sapiens [Wu 2012]
- 7.48 mM-1 s-1 for histone H3 (mutant having m-fluorophenylalanine incorporated, pH 8.0, temperature not specified in the publication); Homo sapiens [Mehta 2011]
- 73 mM-1 s-1 for acetyl-CoA (wild-type, presence of 2 equivalents of chaperone Vps75, pH 7.5, 25°C); Saccharomyces cerevisiae [Kolonko 2010]
- 9.73 mM-1 s-1 for histone H3 (wild-type, pH 8.0, temperature not specified in the publication); Homo sapiens [Mehta 2011]
- 90 mM-1 s-1 for histone H3 (wild-type, pH 7.5, 25°C); Saccharomyces cerevisiae [Albaugh 2010]
- 97 mM-1 s-1 for acetyl-CoA (wild-type, presence of 8 equivalents of chaperone Vps75, pH 7.5, 25°C); Saccharomyces cerevisiae [Kolonko 2010]

Specific activity:
- methods for the analysis of histone acetyltransferase activity in vitro; Homo sapiens, Saccharomyces cerevisiae [Benson 2004]
- 0.00115 µmol/min/mg (enzyme form A); Bos taurus [Libby 1978]
- 0.0014 µmol/min/mg (enzyme form B); Bos taurus [Libby 1978]
- 0.0014 µmol/min/mg (purified enzyme); Artemia salina [Cano 1979]
- 0.00186 µmol/min/mg (enzyme form B); Rattus norvegicus [Libby 1980]
- 0.00196 µmol/min/mg (enzyme form A); Rattus norvegicus [Libby 1980]
- 0.0057 µmol/min/mg (purified enzyme form B); Zea mays [Eberharter 1996]
- 0.068 µmol/min/mg (purified enzyme); Saccharomyces cerevisiae [Travis 1984]

Function:
- characterization of the Bacillus subtilis acetylome; Bacillus subtilis [Carabetta 2019]
- development of a quantitative proteomic strategy to generate a comprehensive catalog of combinatorial histone acetylation and methylation motifs in Drosophila cells, acetylation patterns and their genesis by integrated enzyme activities, e.g. via enzymes MOF, RPD3, KAT6, NAA10, and GCN5, overview; Drosophila melanogaster [Feller 2015]
- in vitro-expressed full-length HBO1 exerts less acetylation activity compared to that of the separate MYST domain. The N-terminal domain may provide a regulatory switch for HBO1 activity; Homo sapiens, Mus musculus [Lan 2020]
- mechanism of action and structural analysis of KATs, detailed overview. All KATs are characterized by a similar tertiary structure in the central core. This structure consists of an alpha/beta fold, which is important for co-substrate binding and catalysis; Homo sapiens, Saccharomyces cerevisiae, Drosophila melanogaster [Fiorentino 2018]
- mechanism of action and structural analysis of KATs, detailed overview. All KATs are characterized by a similar tertiary structure in the central core. This structure consists of an alpha/beta fold, which is important for co-substrate binding and catalysis. Tertiary structure analysis of Gcn5 with bound acetyl-CoA (PDB ID 1z4r); Homo sapiens [Fiorentino 2018]
- mechanism of action and structural analysis of KATs, detailed overview. All KATs are characterized by a similar tertiary structure in the central core. This structure consists of an alpha/beta fold, which is important for co-substrate binding and catalysis. Tertiary structure analysis of Rtt109 with bound acetyl-CoA (PDB ID 3qm0); Saccharomyces cerevisiae [Fiorentino 2018]
- mechanism of action and structural analysis of KATs, detailed overview. All KATs are characterized by a similar tertiary structure in the central core. This structure consists of an alpha/beta fold, which is important for co-substrate binding and catalysis. Tertiary structure analysis of Tip60 with bound acetyl-CoA (PDB ID 2ou2); Homo sapiens [Fiorentino 2018]
- mechanism of action and structural analysis of KATs, detailed overview. All KATs are characterized by a similar tertiary structure in the central core. This structure consists of an alpha/beta fold, which is important for co-substrate binding and catalysis. The p300/CBP-mediated transfer of acetyl group proceeds through a - mechanism, in which there is no stable ternary complex. This catalytic mechanism consists of an initial stable binding of acetyl-CoA to the enzyme, followed by a weak and transient interaction with the histone substrate, necessary for acetyl transfer; Homo sapiens [Fiorentino 2018]
- mechanism of action and structural analysis of KATs, detailed overview. All KATs are characterized by a similar tertiary structure in the central core. This structure consists of an alpha/beta fold, which is important for co-substrate binding and catalysis. The p300/CBP-mediated transfer of acetyl group proceeds through a mechanism, in which there is no stable ternary complex. This catalytic mechanism consists of an initial stable binding of acetyl-CoA to the enzyme, followed by a weak and transient interaction with the histone substrate, necessary for acetyl transfer. Tertiary structure analysis of p300 with bound acetyl-CoA (PDB ID 4pzs); Homo sapiens [Fiorentino 2018]
- screening of 544 human HAT-specific sites for acetylation by different HATs. Development the GPS 2.2 algorithm for the prediction of APC/C recognition motifs such as D-boxes and KEN-boxes proteins. The algorithm comprises two major parts, including the scoring strategy and performance improvement, method, overview; Homo sapiens [Deng 2016]
- the NAT activity is highest for the monomeric enzyme, about 2fold higher compared to the oligomeric enzyme and about 20% higher compared to the dimeric enzyme; Homo sapiens [Vo 2020]
- the enzyme contains an acetyl-CoA binding site located at the V-shaped cleft between beta4-beta5 strands created by beta-bulge on beta4. Another possible substrate binding site is identified close to the acetyl group of bound acetyl-CoA molecule. Acetyl-CoA adopts a C-shaped conformation where the adenosine diphosphate moiety is partly exposed to solvent and the acetyl group that is transferred to a substrate in a N-acetyltransferase reaction is deeply buried in the protein pointing towards a tunnel, potential substrate binding tunnel close to acetyl-CoA, overview. Structure comparisons; Pseudomonas aeruginosa [Shin 2017]
- evolution (HBO1 (also known as KAT7, MYST2) is a canonical member of the MYST (MOZ, Ybf1/Sas3, Sas2 and Tip60) acetyltransferase family. HBO1 contains the MYST domain that is a highly conserved acetyltransferase domain shared by the MYST family such as MYST1 (MOF/KAT8), MYST2 (HBO1/KAT7), and MYST3 (MOZ/KAT6A). HBO1 comprises a cervical-loop structure proximity to the MYST domain that mediates the interaction with the N-terminal region (residues 31-80) of BRPF2 (also known as BRD1), for BRPF2 is a cofactor directing HBO1 binding to the histone); Homo sapiens, Mus musculus [Lan 2020]
- evolution (Tip60, the 60 kDa HIV-1 Tat-interactive protein, is a key member of the MYST family of histone acetyltransferases (HATs)); Human immunodeficiency virus 1 [Yang 2014]
- evolution (according to the allosteric ligand type of the ACT domain, members of AAPatA family are divided into two groups, the asparagine (Asn)-activated PatA and the cysteine (Cys)-activated PatA. The former exists only in Streptomyces, the latter are distributed in other actinobacteria (Pseudonocardiaceae, Micromonosporaceae, Nocardiopsaceae, and Streptosporangiaceae)); Streptomyces venezuelae, Actinosynnema mirum [Zhang 2018a]
- evolution (acetyltransferases are very well conserved through evolution); Homo sapiens, Saccharomyces cerevisiae [Secci 2014]
- evolution (histone acetyltransferase KAT8 is a member of the MYST family); Homo sapiens [Wapenaar 2015]
- evolution (histone acetyltransferase p300 is a member of the p300/CBP family); Homo sapiens [Wapenaar 2015]
- evolution (histone acetyltransferase p300/CBP-associated factor (PCAF) belongs to GCN5 family); Gallus gallus [Kikuchi 2015]
- evolution (tehe enzyme belongs to the p300/CBP enzyme family); Mus musculus [Bastiaansen 2013]
- evolution (the Arabidopsis genome contains 12 histone acetyltransferase genes); Arabidopsis thaliana [Hu 2015]

References:
[Libby 1978] Libby, P.R. Calf liver nuclear N-acetyltransferases. Purification and properties of two enzymes with both spermidine acetyltransferase and histone acetyltransferase activities (1978), J. Biol. Chem., 253, 233-237.
[Libby 1980] Libby, P.R. Rat liver nuclear N-acetyltransferases: separation of two enzymes with both histone and spermidine acetyltransferase activity (1980), Arch. Biochem. Biophys., 203, 384-389.
[Travis 1984] Travis, G.H.; Colavito-Shepanski, M.; Grunstein, M. Extensive purification and characterization of chromatin-bound histone acetyltransferase from Saccharomyces cerevisiae (1984), J. Biol. Chem., 259, 14406-14412.
[Bohm 1980] Bohm, J.; Schlaeger, E.J.; Knippers, R. Acetylation of nucleosomal histones in vitro (1980), Eur. J. Biochem., 112, 353-362.
[Cano 1979] Cano, A.; Pestana, A. Purification and properties of a histone acetyltransferase from Artemia salina, highly efficient with H1 histone (1979), Eur. J. Biochem., 97, 65-72.
[Eberharter 1996] Eberharter, A.; Lechner, T.; Goralik-Schramel, M.; Loidl, P. Purification and characterization of the cytoplasmic histone acetyltransferase B of maize embryos (1996), FEBS Lett., 386, 75-81.
[Tanner 2000a] Tanner, K.G.; Langer, M.R.; Denu, J.M. Kinetic mechanism of human histone acetyltransferase P/CAF (2000), Biochemistry, 39, 11961-11969.
[Lau 2000] Lau, O.D.; Courtney, A.D.; Vassilev, A.; Marzilli, L.A.; Cotter, R.J.; Nakatani, Y.; Cole, P.A. P300/CBP-associated factor histone acetyltransferase processing of a peptide substrate. Kinetic analysis of the catalytic mechanism (2000), J. Biol. Chem., 275, 21953-21959.
[Tanner 2000b] Tanner, K.G.; Langer, M.R.; Kim, Y.; Denu, J.M. Kinetic mechanism of the histone acetyltransferase GCN5 from yeast (2000), J. Biol. Chem., 275, 22048-22055.
[Trievel 2000] Trievel, R.C.; Li, F.Y.; Marmorstein, R. Application of a fluorescent histone acetyltransferase assay to probe the substrate specificity of the human p300/CBP-associated factor (2000), Anal. Biochem., 287, 319-328.
[Langer 2001] Langer, M.R.; Tanner, K.G.; Denu, J.M. Mutational analysis of conserved residues in the GCN5 family of histone acetyltransferases (2001), J. Biol. Chem., 276, 31321-31331.
[Poux 2002] Poux, A.N.; Cebrat, M.; Kim, C.M.; Cole, P.A.; Marmorstein, R. Structure of the GCN5 histone acetyltransferase bound to a bisubstrate inhibitor (2002), Proc. Natl. Acad. Sci. USA, 99, 14065-14070.
[Langer 2002] Langer, M.R.; Fry, C.J.; Peterson, C.L.; Denu, J.M. Modulating acetyl-CoA binding in the GCN5 family of histone acetyltransferases (2002), J. Biol. Chem., 277, 27337-27344.
[Benson 2004] Benson, L.J.; Annunziato, A.T. In vitro analysis of histone acetyltransferase activity (2004), Methods, 33, 45-52.
[Berndsen 2007] Berndsen, C.E.; Albaugh, B.N.; Tan, S.; Denu, J.M. Catalytic mechanism of a MYST family histone acetyltransferase (2007), Biochemistry, 46, 623-629.
[Karanam 2006] Karanam, B.; Jiang, L.; Wang, L.; Kelleher, N.L.; Cole, P.A. Kinetic and mass spectrometric analysis of p300 histone acetyltransferase domain autoacetylation (2006), J. Biol. Chem., 281, 40292-40301.
[Buczek-Thomas 2008] Buczek-Thomas, J.A.; Hsia, E.; Rich, C.B.; Foster, J.A.; Nugent, M.A. Inhibition of histone acetyltransferase by glycosaminoglycans (2008), J. Cell. Biochem., 105, 108-120.
[Voloshchuk 2009] Voloshchuk, N.; Zhu, A.Y.; Snydacker, D.; Montclare, J.K. Positional effects of monofluorinated phenylalanines on histone acetyltransferase stability and activity (2009), Bioorg. Med. Chem. Lett., 19, 5449-5451.
[Leemhuis 2008] Leemhuis, H.; Nightingale, K.P.; Hollfelder, F. Directed evolution of a histone acetyltransferase - enhancing thermostability, whilst maintaining catalytic activity and substrate specificity (2008), FEBS J., 275, 5635-5647.
[Albaugh 2010] Albaugh, B.N.; Kolonko, E.M.; Denu, J.M. Kinetic mechanism of the Rtt109-Vps75 histone acetyltransferase-chaperone complex (2010), Biochemistry, 49, 6375-6385.
[Mehta 2011] Mehta, K.R.; Yang, C.Y.; Montclare, J.K. Modulating substrate specificity of histone acetyltransferase with unnatural amino acids (2011), Mol. Biosyst., 7, 3050-3055.
[Kolonko 2010] Kolonko, E.M.; Albaugh, B.N.; Lindner, S.E.; Chen, Y.; Satyshur, K.A.; Arnold, K.M.; Kaufman, P.D.; Keck, J.L.; Denu, J.M. Catalytic activation of histone acetyltransferase Rtt109 by a histone chaperone (2010), Proc. Natl. Acad. Sci. USA, 107, 20275-20280.
[Wu 2012] Wu, H.; Moshkina, N.; Min, J.; Zeng, H.; Joshua, J.; Zhou, M.M.; Plotnikov, A.N. Structural basis for substrate specificity and catalysis of human histone acetyltransferase 1 (2012), Proc. Natl. Acad. Sci. USA, 109, 8925-8930.
[Bastiaansen 2013] Bastiaansen, A.J.; Ewing, M.M.; de Boer, H.C.; van der Pouw Kraan, T.C.; de Vries, M.R.; Peters, E.A.; Welten, S.M.; Arens, R.; Moore, S.M.; Faber, J.E.; Jukema, J.W.; Hamming, J.F.; Nossent, A.Y.; Quax, P.H. Lysine acetyltransferase PCAF is a key regulator of arteriogenesis (2013), Arterioscler. Thromb. Vasc. Biol., 33, 1902-1910.
[Kikuchi 2015] Kikuchi, H.; Nakayama, M.; Kuribayashi, F.; Mimuro, H.; Imajoh-Ohmi, S.; Nishitoh, H.; Nakayama, T. Histone acetyltransferase PCAF is involved in transactivation of Bcl-6 and Pax5 genes in immature B cells (2015), Biochem. Biophys. Res. Commun., 467, 509-513.
[Secci 2014] Secci, D.; Carradori, S.; Bizzarri, B.; Bolasco, A.; Ballario, P.; Patramani, Z.; Fragapane, P.; Vernarecci, S.; Canzonetta, C.; Filetici, P. Synthesis of a novel series of thiazole-based histone acetyltransferase inhibitors (2014), Bioorg. Med. Chem., 22, 1680-1689.
[Yang 2014] Yang, C.; Ngo, L.; Zheng, Y.G. Rational design of substrate-based multivalent inhibitors of the histone acetyltransferase Tip60 (2014), ChemMedChem, 9, 537-541.
[Wapenaar 2015] Wapenaar, H.; van der Wouden, P.E.; Groves, M.R.; Rotili, D.; Mai, A.; Dekker, F.J. Enzyme kinetics and inhibition of histone acetyltransferase KAT8 (2015), Eur. J. Med. Chem., 105, 289-296.
[Feller 2015] Feller, C.; Forne, I.; Imhof, A.; Becker, P.B. Global and specific responses of the histone acetylome to systematic perturbation (2015), Mol. Cell, 57, 559-571.
[Hu 2015] Hu, Z.; Song, N.; Zheng, M.; Liu, X.; Liu, Z.; Xing, J.; Ma, J.; Guo, W.; Yao, Y.; Peng, H.; Xin, M.; Zhou, D.X.; Ni, Z.; Sun, Q. Histone acetyltransferase GCN5 is essential for heat stress-responsive gene activation and thermotolerance in Arabidopsis (2015), Plant J., 84, 1178-1191.
[Shin 2017] Shin, S.; Choe, J. Crystal structure of Pseudomonas aeruginosa N-acetyltransferase PA4534 (2017), Biochem. Biophys. Res. Commun., 487, 236-240 .
[Zhang 2018a] Zhang, H.; Xu, X. Protein acetylation an important mechanism in actinobacteria (2018), Biosci. Rep., 38, BSR20170851 .
[Lan 2020] Lan, R.; Wang, Q. Deciphering structure, function and mechanism of lysine acetyltransferase HBO1 in protein acetylation, transcription regulation, DNA replication and its oncogenic properties in cancer (2020), Cell. Mol. Life Sci., 77, 637-649 .
[Ngo 2019] Ngo, L.; Brown, T.; Zheng, Y.G. Bisubstrate inhibitors to target histone acetyltransferase 1 (2019), Chem. Biol. Drug Des., 93, 865-873 .
[Fiorentino 2018] Fiorentino, F.; Mai, A.; Rotili, D. Lysine acetyltransferase inhibitors structure-activity relationships and potential therapeutic implications (2018), Future Med. Chem., 10, 1067-1091 .
[Vo 2020] Vo, T.T.L.; Park, J.H.; Lee, E.J.; Nguyen, Y.T.K.; Han, B.W.; Nguyen, H.T.T.; Mun, K.C.; Ha, E.; Kwon, T.K.; Kim, K.W.; Jeong, C.H.; Seo, J.H. Characterization of lysine acetyltransferase activity of recombinant human ARD1/NAA10 (2020), Molecules, 25, 588 .
[Carabetta 2019] Carabetta, V.J.; Greco, T.M.; Cristea, I.M.; Dubnau, D. YfmK is an Nepsilon-lysine acetyltransferase that directly acetylates the histone-like protein HBsu in Bacillus subtilis (2019), Proc. Natl. Acad. Sci. USA, 116, 3752-3757 .
[Deng 2016] Deng, W.; Wang, C.; Zhang, Y.; Xu, Y.; Zhang, S.; Liu, Z.; Xue, Y. GPS-PAIL prediction of lysine acetyltransferase-specific modification sites from protein sequences (2016), Sci. Rep., 6, 39787 .